Timm13 (MGI:MGI:1353432)
Organism: Mus musculus
Type: Gene Ontology causal activity model

Other statements:
- Timm13 (located in mitochondrion (part of brain)) [high throughput direct assay: PMID 14651853]
- Timm13 (located in mitochondrion (part of heart)) [high throughput direct assay: PMID 14651853]
- Timm13 (located in mitochondrion (part of liver)) [high throughput direct assay: PMID 14651853]
- Timm13 (located in mitochondrion (part of metanephros)) [high throughput direct assay: PMID 14651853]
- Timm13 (located in mitochondrion) [high throughput direct assay: PMID 18614015]